klf8 (ZFIN:ZDB-GENE-070424-152)
Organism: Danio rerio
Type: Gene Ontology causal activity model

Annotated activities:
- klf8 acts causally upstream of or within cerebellar Purkinje cell differentiation [PMID 25528982]
- klf8 acts causally upstream of or within establishment of left/right asymmetry [PMID 28716076]
- klf8 acts causally upstream of or within cerebellar granule cell differentiation [PMID 25528982]
- klf8 acts causally upstream of or within cerebellum development [PMID 25528982]